GTPase Era (era, b2566, UniProt P06616)

Organism: Escherichia coli K-12 MG1655
General function: ribosomal small subunit biogenesis
Specific function: An essential GTPase that binds both GDP and GTP, with nucleotide exchange occurring on the order of seconds whereas hydrolysis occurs on the order of minutes. Plays a role in numerous processes, including cell cycle regulation, energy metabolism, as a chaperone for 16S rRNA processing and 30S ribosomal subunit biogenesis. Its presence in the 30S subunit may prevent translation initiation. Seems to be critical for maintaining cell growth and cell divison rates; a dramatic reduction in Era protein levels temporarily arrests cell growth just before cytokinesis (at the predivisional two-cell stage) and delays cell division. Era mutant era1 suppresses some temperature-sensitive mutations that affect DNA replication and chromosome partitioning and segregation. The dominant-negative Era-de mutant which is missing residues in a putative effector region, is unable to complement the disruption mutant; upon overproduction it shows a significant decrease in cell viability and a synthetic lethal phenotype in the presence of acetate. Era function probably overlaps RbfA. Binds to the pre-30S subunit through several stages of protein assembly.

Gene Ontology:
Function: cytoplasm; cytosol; GTP binding; GTPase activity; plasma membrane; protein phosphorylation; ribosomal small subunit binding; ribosomal small subunit biogenesis; small ribosomal subunit rRNA binding